# vapreotide
Type: peptide, approved drug

Targets:
1. SST2 receptor [Sstr2] (agonist, full agonist; pKi 6.1-9.2; mouse; PMID 9600011)
2. SST2 receptor [Sstr2] (agonist, full agonist; pKi 9.1; rat; PMID 9600011)
3. SST2 receptor [SSTR2] (agonist, full agonist; pKi 8.3-10.1; human; PMID 8769372, 7988476)
4. SST3 receptor [Sstr3] (agonist, full agonist; pKi 7.1; rat; PMID 9600011)
5. SST3 receptor [SSTR3] (agonist, full agonist; pKi 7.4-7.9; human; PMID 8769372, 9650799, 7988476)
6. SST5 receptor [Sstr5] (agonist, full agonist; pKi 8.2; rat; PMID 9600011)
7. SST5 receptor [SSTR5] (agonist, full agonist; pKi 7.3-9.2; human; PMID 8769372, 9650799, 10598788, 9600011, 7988476, 9652348)